Ketamine (part 2 of 2)
Rattus norvegicus, Comparative Toxicogenomics Database, MeSH D007649

- [Ketamine results in increased expression of CASP3 mRNA] which results in increased apoptotic process, in PC12 Cells (PMID 34670429)
- [Ketamine results in increased expression of CASP9 mRNA] which results in increased apoptotic process, in PC12 Cells (PMID 34670429)
- Lithium inhibits the reaction [Ketamine results in increased apoptotic process], in Hippocampus (PMID 40024338)
- Lithium inhibits the reaction [Ketamine results in increased apoptotic process], in Cerebral Cortex (PMID 40024338)
- Lithium inhibits the reaction [[Ketamine results in increased apoptotic process] which results in increased cleavage of CASP3 protein], in Hippocampus (PMID 40024338)
- Lithium inhibits the reaction [[Ketamine results in increased apoptotic process] which results in increased cleavage of CASP3 protein], in Cerebral Cortex (PMID 40024338)
- TRPV4 protein affects the reaction [Ketamine results in increased apoptotic process], in Hippocampus, Neurons, Cells, Cultured (PMID 33536391)
- Ketamine results in decreased axon extension, in Fetus, Cerebral Cortex, Neurons, Cells, Cultured (PMID 40024338)
- Lithium inhibits the reaction [Ketamine results in decreased axon extension], in Fetus, Cerebral Cortex, Neurons, Cells, Cultured (PMID 40024338)
- Ketamine inhibits the reaction [Nicotine affects calcium ion transport], in Superior Cervical Ganglion, Neurons (PMID 27260673)
- [Ketamine co-treated with Xylazine] results in increased calcium-mediated signaling, in Neocortex, Pyramidal Cells (PMID 18199815)
- Ketamine inhibits the reaction [Formaldehyde results in increased cell death], in Cerebral Cortex (PMID 17551412)
- Ketamine inhibits the reaction [[Isoflurophate affects cellular calcium ion homeostasis] which results in increased abundance of Calcium], in CA1 Region, Hippocampal, Neurons (PMID 32592718)
- BAG5 protein inhibits the reaction [lipoxin A4 methyl ester inhibits the reaction [Ketamine results in decreased cellular metabolic process]], in PC12 Cells (PMID 34670429)
- Ketamine results in decreased cellular metabolic process, in Hippocampus, Neurons, Cells, Cultured (PMID 33536391)
- Ketamine results in decreased cellular metabolic process, in PC12 Cells (PMID 34670429)
- lipoxin A4 methyl ester inhibits the reaction [Ketamine results in decreased cellular metabolic process], in PC12 Cells (PMID 34670429)
- MIR22 affects the reaction [lipoxin A4 methyl ester inhibits the reaction [Ketamine results in decreased cellular metabolic process]], in PC12 Cells (PMID 34670429)
- MIR22 inhibits the reaction [Ketamine results in decreased cellular metabolic process], in PC12 Cells (PMID 34670429)
- TRPV4 protein affects the reaction [Ketamine results in decreased cellular metabolic process], in Hippocampus, Neurons, Cells, Cultured (PMID 33536391)
- Ketamine affects chemical synaptic transmission, in Brain, Neurons (PMID 15858833)
- Cannabidiol inhibits the reaction [Ketamine results in decreased cognition] (PMID 31823199)
- Ketamine results in decreased cognition (PMID 31823199)
- Ketamine results in decreased dendrite extension, in Fetus, Cerebral Cortex, Neurons, Cells, Cultured (PMID 40024338)
- Lithium inhibits the reaction [Ketamine results in decreased dendrite extension], in Fetus, Cerebral Cortex, Neurons, Cells, Cultured (PMID 40024338)
- BAG5 protein inhibits the reaction [lipoxin A4 methyl ester inhibits the reaction [[Ketamine results in increased detection of oxidative stress] which results in increased abundance of Reactive Oxygen Species]], in PC12 Cells (PMID 34670429)
- Ketamine results in increased detection of oxidative stress, in PC12 Cells (PMID 34670429)
- [Ketamine results in increased detection of oxidative stress] which results in increased abundance of Malondialdehyde, in PC12 Cells (PMID 34670429)
- [Ketamine results in increased detection of oxidative stress] which results in increased abundance of Reactive Oxygen Species, in PC12 Cells (PMID 34670429)
- lipoxin A4 methyl ester inhibits the reaction [[Ketamine results in increased detection of oxidative stress] which results in increased abundance of Malondialdehyde], in PC12 Cells (PMID 34670429)
- lipoxin A4 methyl ester inhibits the reaction [[Ketamine results in increased detection of oxidative stress] which results in increased abundance of Reactive Oxygen Species], in PC12 Cells (PMID 34670429)
- MIR22 affects the reaction [lipoxin A4 methyl ester inhibits the reaction [[Ketamine results in increased detection of oxidative stress] which results in increased abundance of Reactive Oxygen Species]], in PC12 Cells (PMID 34670429)
- MIR22 inhibits the reaction [lipoxin A4 methyl ester inhibits the reaction [[Ketamine results in increased detection of oxidative stress] which results in increased abundance of Reactive Oxygen Species]], in PC12 Cells (PMID 34670429)
- Ketamine affects excitatory postsynaptic potential, in Hippocampus (PMID 12384261)
- Ketamine affects excitatory postsynaptic potential, in Brain Stem (PMID 12502988)
- Propranolol inhibits the reaction [Ketamine affects excitatory postsynaptic potential], in Hippocampus (PMID 12384261)
- Ketamine results in decreased gluconeogenesis, in Liver (PMID 4344008)
- Ketamine affects glutathione metabolic process, in Hippocampus, Neurons, Cells, Cultured (PMID 33536391)
- [Ketamine affects glutathione metabolic process] which results in decreased abundance of Glutathione, in Hippocampus, Neurons, Cells, Cultured (PMID 33536391)
- TRPV4 protein affects the reaction [[Ketamine affects glutathione metabolic process] which results in decreased abundance of Glutathione], in Hippocampus, Neurons, Cells, Cultured (PMID 33536391)
- Ketamine results in decreased glutathione peroxidase activity, in PC12 Cells (PMID 34670429)
- lipoxin A4 methyl ester inhibits the reaction [Ketamine results in decreased glutathione peroxidase activity], in PC12 Cells (PMID 34670429)
- Ketamine results in increased lactate dehydrogenase activity, in PC12 Cells (PMID 34670429)
- lipoxin A4 methyl ester inhibits the reaction [Ketamine results in increased lactate dehydrogenase activity], in PC12 Cells (PMID 34670429)
- Ketamine affects learning (PMID 40024338)
- Lithium inhibits the reaction [Ketamine affects learning] (PMID 40024338)
- Ketamine affects lipid catabolic process, in Hippocampus, Neurons, Cells, Cultured (PMID 33536391)
- [Ketamine affects lipid catabolic process] which results in increased abundance of Malondialdehyde, in Hippocampus, Neurons, Cells, Cultured (PMID 33536391)
- TRPV4 protein affects the reaction [[Ketamine affects lipid catabolic process] which results in increased abundance of Malondialdehyde], in Hippocampus, Neurons, Cells, Cultured (PMID 33536391)
- Curcumin inhibits the reaction [Ketamine results in increased lipid oxidation], in PC12 Cells (PMID 36305173)
- Curcumin inhibits the reaction [Ketamine results in increased lipid oxidation], in Cerebral Cortex (PMID 36305173)
- Curcumin inhibits the reaction [Ketamine results in increased lipid oxidation], in Hippocampus (PMID 36305173)
- Curcumin inhibits the reaction [[Ketamine results in increased lipid oxidation] which results in increased abundance of Malondialdehyde], in PC12 Cells (PMID 36305173)
- Curcumin inhibits the reaction [[Ketamine results in increased lipid oxidation] which results in increased abundance of Malondialdehyde], in Cerebral Cortex (PMID 36305173)
- Curcumin inhibits the reaction [[Ketamine results in increased lipid oxidation] which results in increased abundance of Malondialdehyde], in Hippocampus (PMID 36305173)
- Ketamine results in increased lipid oxidation, in PC12 Cells (PMID 36305173)
- Ketamine results in increased lipid oxidation, in Cerebral Cortex (PMID 36305173)
- Ketamine results in increased lipid oxidation, in Hippocampus (PMID 36305173)
- Ketamine results in increased lipid oxidation, in Testis (PMID 32153215)
- [Ketamine results in increased lipid oxidation] which results in increased abundance of Malondialdehyde, in PC12 Cells (PMID 36305173)
- [Ketamine results in increased lipid oxidation] which results in increased abundance of Malondialdehyde, in Cerebral Cortex (PMID 36305173)
- [Ketamine results in increased lipid oxidation] which results in increased abundance of Malondialdehyde, in Hippocampus (PMID 36305173)
- [Ketamine results in increased lipid oxidation] which results in increased abundance of Malondialdehyde, in Testis (PMID 32153215)
- Ketamine results in decreased locomotory exploration behavior (PMID 32592718)
- Ketamine inhibits the reaction [[Lithium Chloride co-treated with Pilocarpine] results in increased mastication], in Mouth (PMID 30639357)
- Ketamine results in decreased membrane lipid catabolic process, in Muscle, Skeletal (PMID 16163919)
- Ketamine affects memory (PMID 40024338)
- Lithium inhibits the reaction [Ketamine affects memory] (PMID 40024338)
- Ketamine inhibits the reaction [[Lithium Chloride co-treated with Pilocarpine] results in increased microglial cell activation], in CA1 Region, Hippocampal (PMID 30639357)
- Ketamine inhibits the reaction [[Lithium Chloride co-treated with Pilocarpine] results in increased microglial cell activation], in Amygdala (PMID 30639357)
- [Ketamine co-treated with Midazolam co-treated with Valproic Acid] inhibits the reaction [[Sarin co-treated with [Atropine co-treated with trimethylene-bis(4-hydroxyiminomethylpyridinium)]] results in increased microglial cell proliferation], in Piriform Cortex (PMID 33823148)
- [Ketamine co-treated with Midazolam co-treated with Valproic Acid] inhibits the reaction [[Sarin co-treated with [Atropine co-treated with trimethylene-bis(4-hydroxyiminomethylpyridinium)]] results in increased microglial cell proliferation], in Frontal Lobe (PMID 33823148)
- [Ketamine co-treated with Midazolam co-treated with Valproic Acid] inhibits the reaction [[Sarin co-treated with [Atropine co-treated with trimethylene-bis(4-hydroxyiminomethylpyridinium)]] results in increased microglial cell proliferation], in Thalamus (PMID 33823148)
- [Ketamine co-treated with Midazolam co-treated with Valproic Acid] inhibits the reaction [[Sarin co-treated with [Atropine co-treated with trimethylene-bis(4-hydroxyiminomethylpyridinium)]] results in increased microglial cell proliferation], in CA1 Region, Hippocampal (PMID 33823148)
- [Ketamine co-treated with Midazolam co-treated with Valproic Acid] inhibits the reaction [[Sarin co-treated with [Atropine co-treated with trimethylene-bis(4-hydroxyiminomethylpyridinium)]] results in increased microglial cell proliferation], in CA3 Region, Hippocampal (PMID 33823148)
- [Ketamine co-treated with Midazolam co-treated with Valproic Acid] inhibits the reaction [[Sarin co-treated with [Atropine co-treated with trimethylene-bis(4-hydroxyiminomethylpyridinium)]] results in decreased microtubule cytoskeleton organization], in Frontal Lobe (PMID 33823148)
- [Ketamine co-treated with Midazolam co-treated with Valproic Acid] inhibits the reaction [[Sarin co-treated with [Atropine co-treated with trimethylene-bis(4-hydroxyiminomethylpyridinium)]] results in decreased microtubule cytoskeleton organization], in Piriform Cortex (PMID 33823148)
- [Ketamine co-treated with Midazolam co-treated with Valproic Acid] inhibits the reaction [[Sarin co-treated with [Atropine co-treated with trimethylene-bis(4-hydroxyiminomethylpyridinium)]] results in decreased microtubule cytoskeleton organization], in Thalamus (PMID 33823148)
- [Ketamine co-treated with Midazolam co-treated with Valproic Acid] inhibits the reaction [[Sarin co-treated with [Atropine co-treated with trimethylene-bis(4-hydroxyiminomethylpyridinium)]] results in decreased microtubule cytoskeleton organization], in CA1 Region, Hippocampal (PMID 33823148)
- [Ketamine co-treated with Midazolam co-treated with Valproic Acid] inhibits the reaction [[Sarin co-treated with [Atropine co-treated with trimethylene-bis(4-hydroxyiminomethylpyridinium)]] results in decreased microtubule cytoskeleton organization], in CA3 Region, Hippocampal (PMID 33823148)
- 2-(5-benzo(1,3)dioxol-5-yl-2-tert-butyl-3H-imidazol-4-yl)-6-methylpyridine hydrochloride inhibits the reaction [Ketamine affects micturition], in Urinary Bladder (PMID 28331066)
- Ketamine affects micturition, in Urinary Bladder (PMID 28331066)
- Ketamine inhibits the reaction [Nicotine affects monoatomic ion transmembrane transport], in Superior Cervical Ganglion, Neurons (PMID 27260673)
- Ketamine inhibits the reaction [[Lithium Chloride co-treated with Pilocarpine] results in increased muscle contraction], in Forelimb (PMID 30639357)
- Curcumin inhibits the reaction [Ketamine results in increased negative regulation of cell population proliferation], in PC12 Cells (PMID 36305173)
- Ketamine results in increased negative regulation of cell population proliferation, in PC12 Cells (PMID 36305173)
- Ketamine results in increased negative regulation of glutamate receptor signaling pathway, in Cerebral Cortex, Cell Membrane (PMID 30769291)
- [Ketamine results in increased negative regulation of glutamate receptor signaling pathway] which results in decreased susceptibility to Dizocilpine Maleate, in Cerebral Cortex, Cell Membrane (PMID 30769291)
- Curcumin inhibits the reaction [Ketamine results in increased negative regulation of superoxide dismutase activity], in PC12 Cells (PMID 36305173)
- Curcumin inhibits the reaction [Ketamine results in increased negative regulation of superoxide dismutase activity], in Cerebral Cortex (PMID 36305173)
- Curcumin inhibits the reaction [Ketamine results in increased negative regulation of superoxide dismutase activity], in Hippocampus (PMID 36305173)
- Ketamine results in increased negative regulation of superoxide dismutase activity, in PC12 Cells (PMID 36305173)
- Ketamine results in increased negative regulation of superoxide dismutase activity, in Hippocampus (PMID 36305173)
- Ketamine results in increased negative regulation of superoxide dismutase activity, in Cerebral Cortex (PMID 36305173)
- Ketamine inhibits the reaction [[Lithium Chloride co-treated with Pilocarpine] affects neuron cellular homeostasis], in CA1 Region, Hippocampal (PMID 30639357)
- Ketamine inhibits the reaction [[Lithium Chloride co-treated with Pilocarpine] affects neuron cellular homeostasis], in Amygdala (PMID 30639357)
- Ketamine inhibits the reaction [[Lithium Chloride co-treated with Pilocarpine] affects neuron cellular homeostasis], in Dentate Gyrus (PMID 30639357)
- Ketamine inhibits the reaction [ethylene dichloride results in decreased nucleus organization], in Neurons, Cells, Cultured (PMID 18230303)
- Ketamine inhibits the reaction [ethylene dichloride results in decreased plasma membrane organization], in Neurons, Cells, Cultured (PMID 18230303)
- Curcumin inhibits the reaction [Ketamine results in increased positive regulation of apoptotic process], in PC12 Cells (PMID 36305173)
- Ketamine results in increased positive regulation of apoptotic process, in PC12 Cells (PMID 36305173)
- [Ketamine co-treated with Midazolam co-treated with Valproic Acid] inhibits the reaction [[Sarin co-treated with [Atropine co-treated with trimethylene-bis(4-hydroxyiminomethylpyridinium)]] results in increased positive regulation of astrocyte activation], in Frontal Lobe (PMID 33823148)
- [Ketamine co-treated with Midazolam co-treated with Valproic Acid] inhibits the reaction [[Sarin co-treated with [Atropine co-treated with trimethylene-bis(4-hydroxyiminomethylpyridinium)]] results in increased positive regulation of astrocyte activation], in Piriform Cortex (PMID 33823148)
- [Ketamine co-treated with Midazolam co-treated with Valproic Acid] inhibits the reaction [[Sarin co-treated with [Atropine co-treated with trimethylene-bis(4-hydroxyiminomethylpyridinium)]] results in increased positive regulation of astrocyte activation], in Thalamus (PMID 33823148)
- [Ketamine co-treated with Midazolam co-treated with Valproic Acid] inhibits the reaction [[Sarin co-treated with [Atropine co-treated with trimethylene-bis(4-hydroxyiminomethylpyridinium)]] results in increased positive regulation of astrocyte activation], in CA1 Region, Hippocampal (PMID 33823148)
- [Ketamine co-treated with Midazolam co-treated with Valproic Acid] inhibits the reaction [[Sarin co-treated with [Atropine co-treated with trimethylene-bis(4-hydroxyiminomethylpyridinium)]] results in increased positive regulation of astrocyte activation], in CA3 Region, Hippocampal (PMID 33823148)
- Chir 99021 promotes the reaction [Ketamine results in increased positive regulation of astrocyte differentiation], in Hippocampus, Stem Cells (PMID 36334642)
- TRPC3 protein promotes the reaction [Ketamine results in increased positive regulation of astrocyte differentiation], in Hippocampus, Stem Cells (PMID 36334642)
- Ketamine inhibits the reaction [ethylene dichloride results in decreased positive regulation of axon extension], in Neurons, Cells, Cultured (PMID 18230303)
- Ketamine inhibits the reaction [Dizocilpine Maleate results in decreased positive regulation of calcium-mediated signaling], in Hippocampus, Neurons, Cells, Cultured (PMID 25937004)
- Ketamine inhibits the reaction [ethylene dichloride results in decreased positive regulation of cell population proliferation], in Neurons, Cells, Cultured (PMID 18230303)
- [Atropine co-treated with Ketamine] results in increased positive regulation of corticosterone secretion, in Blood (PMID 26205086)
- 2-(5-benzo(1,3)dioxol-5-yl-2-tert-butyl-3H-imidazol-4-yl)-6-methylpyridine hydrochloride inhibits the reaction [Ketamine results in increased positive regulation of epithelial to mesenchymal transition], in Urinary Bladder (PMID 28331066)
- Ketamine results in increased positive regulation of epithelial to mesenchymal transition, in Urinary Bladder (PMID 28331066)
- Ketamine results in increased positive regulation of glutamatergic neuron differentiation, in Hippocampus, Stem Cells (PMID 36334642)
- [Midazolam co-treated with Ketamine] inhibits the reaction [Sarin results in increased positive regulation of necrotic cell death], in Hippocampus, Neurons (PMID 30172622)
- Curcumin inhibits the reaction [Ketamine results in increased positive regulation of neuron death], in CA1 Region, Hippocampal (PMID 36305173)
- Curcumin inhibits the reaction [Ketamine results in increased positive regulation of neuron death], in CA3 Region, Hippocampal (PMID 36305173)
- [Ketamine co-treated with Midazolam co-treated with Valproic Acid] inhibits the reaction [[Sarin co-treated with [Atropine co-treated with trimethylene-bis(4-hydroxyiminomethylpyridinium)]] results in increased positive regulation of neuron death], in Frontal Lobe (PMID 33823148)
- [Ketamine co-treated with Midazolam co-treated with Valproic Acid] inhibits the reaction [[Sarin co-treated with [Atropine co-treated with trimethylene-bis(4-hydroxyiminomethylpyridinium)]] results in increased positive regulation of neuron death], in Piriform Cortex (PMID 33823148)
- [Ketamine co-treated with Midazolam co-treated with Valproic Acid] inhibits the reaction [[Sarin co-treated with [Atropine co-treated with trimethylene-bis(4-hydroxyiminomethylpyridinium)]] results in increased positive regulation of neuron death], in Thalamus (PMID 33823148)
- [Ketamine co-treated with Midazolam co-treated with Valproic Acid] inhibits the reaction [[Sarin co-treated with [Atropine co-treated with trimethylene-bis(4-hydroxyiminomethylpyridinium)]] results in increased positive regulation of neuron death], in CA1 Region, Hippocampal (PMID 33823148)
- [Ketamine co-treated with Midazolam co-treated with Valproic Acid] inhibits the reaction [[Sarin co-treated with [Atropine co-treated with trimethylene-bis(4-hydroxyiminomethylpyridinium)]] results in increased positive regulation of neuron death], in CA3 Region, Hippocampal (PMID 33823148)
- Ketamine results in increased positive regulation of neuron death, in CA1 Region, Hippocampal (PMID 36305173)
- Ketamine results in increased positive regulation of neuron death, in CA3 Region, Hippocampal (PMID 36305173)
- Ketamine results in increased positive regulation of neuron death, in Cerebral Cortex (PMID 36305173)
- Chir 99021 inhibits the reaction [Ketamine results in increased positive regulation of neuron differentiation], in Hippocampus, Stem Cells (PMID 36334642)
- Ketamine results in increased positive regulation of neuron differentiation, in Hippocampus, Stem Cells (PMID 36334642)
- TRPC3 protein inhibits the reaction [Ketamine results in increased positive regulation of neuron differentiation], in Hippocampus, Stem Cells (PMID 36334642)
- [Ketamine co-treated with Midazolam co-treated with Valproic Acid] inhibits the reaction [[Sarin co-treated with [Atropine co-treated with trimethylene-bis(4-hydroxyiminomethylpyridinium)]] results in increased prostaglandin production involved in inflammatory response], in Brain (PMID 33823148)
- [Ketamine co-treated with Midazolam co-treated with Valproic Acid] inhibits the reaction [[[Sarin co-treated with [Atropine co-treated with trimethylene-bis(4-hydroxyiminomethylpyridinium)]] results in increased prostaglandin production involved in inflammatory response] which results in increased abundance of Dinoprostone], in Brain (PMID 33823148)
- Ketamine affects reactive oxygen species metabolic process, in Hippocampus, Neurons, Cells, Cultured (PMID 33536391)
- [Ketamine affects reactive oxygen species metabolic process] which results in increased abundance of Reactive Oxygen Species, in Hippocampus, Neurons, Cells, Cultured (PMID 33536391)
- TRPV4 protein affects the reaction [[Ketamine affects reactive oxygen species metabolic process] which results in increased abundance of Reactive Oxygen Species], in Hippocampus, Neurons, Cells, Cultured (PMID 33536391)
- [Ketamine co-treated with Xylazine] results in decreased regulation of blood pressure, in Cardiovascular System (PMID 9841938)
- Ketamine results in decreased regulation of blood pressure, in Cardiovascular System (PMID 974387)
- [Ketamine co-treated with Xylazine] results in decreased regulation of heart rate, in Heart (PMID 16828118, 9841938)
- Ketamine affects regulation of transmission of nerve impulse, in Olfactory Bulb (PMID 2162781)
- Ketamine affects regulation of transmission of nerve impulse, in Brain (PMID 3174774)
- [Ketamine co-treated with Xylazine] affects regulation of transmission of nerve impulse, in Brain (PMID 12494316)
- Cannabidiol inhibits the reaction [Ketamine results in decreased response to environmental enrichment] (PMID 31823199)
- Ketamine results in decreased response to environmental enrichment (PMID 31823199)
- [Ketamine co-treated with Midazolam co-treated with Valproic Acid] inhibits the reaction [[Sarin co-treated with [Atropine co-treated with trimethylene-bis(4-hydroxyiminomethylpyridinium)]] results in decreased response to psychosocial stress] (PMID 33823148)
- Ketamine affects seminiferous tubule development, in Seminiferous Tubules (PMID 32153215)
- Ketamine results in decreased social behavior, in Nervous System (PMID 24096536)
- Plant Extracts inhibits the reaction [Ketamine results in decreased social behavior], in Nervous System (PMID 24096536)
- Ketamine affects spermatogenesis, in Epididymis (PMID 32153215)
- Ketamine results in decreased sperm motility, in Epididymis (PMID 32153215)
- Ketamine results in decreased superoxide dismutase activity, in Hippocampus, Neurons, Cells, Cultured (PMID 33536391)
- Ketamine results in decreased superoxide dismutase activity, in PC12 Cells (PMID 34670429)
- lipoxin A4 methyl ester inhibits the reaction [Ketamine results in decreased superoxide dismutase activity], in PC12 Cells (PMID 34670429)
- MIR22 inhibits the reaction [Ketamine results in decreased superoxide dismutase activity], in PC12 Cells (PMID 34670429)
- TRPV4 protein affects the reaction [Ketamine results in decreased superoxide dismutase activity], in Hippocampus, Neurons, Cells, Cultured (PMID 33536391)
- Ketamine affects testosterone biosynthetic process, in Serum (PMID 32153215)
- [Ketamine affects testosterone biosynthetic process] which results in decreased abundance of Testosterone, in Serum (PMID 32153215)
- [Ketamine co-treated with Xylazine] inhibits the reaction [Norepinephrine results in increased vasoconstriction], in Mesenteric Arteries, Arterioles (PMID 16828118)
- Ketamine inhibits the reaction [Cromakalim results in increased vasodilation], in Aorta (PMID 12357154)
- Ketamine results in increased vasodilation, in Lung, Blood Vessels (PMID 9768801)
- Verapamil inhibits the reaction [Ketamine results in increased vasodilation], in Lung, Blood Vessels (PMID 9768801)
